Sideroflexin-3 (gene SFXN3, UniProt Q9BWM7, HMDBP08693, locus 10q24.31)

Organism: Homo sapiens
Location: Mitochondrion membrane; Multi-pass membrane protein
General function: Involved in cation transmembrane transporter activity
Specific function: Potential iron transporter
Domains: Mtc (PF03820)

Associated metabolites
Fe2+

Gene Ontology
Component: cell part; membrane
Function: transporter activity; cation transmembrane transporter activity; ion transmembrane transporter activity; substrate-specific transmembrane transporter activity; transmembrane transporter activity
Process: transmembrane transport; cation transport; ion transport; transport; establishment of localization

References
PMID 14702039, PMID 15489334, PMID 15164054